Pathway figure: In acute pancreatitis, the abnormal activation of pancreatic enzymes leads to calcium overload within pancreatic cells, resulting in an increase in intracellular ROS
Paper: Oxidative stress, DAMPs, and immune cells in acute pancreatitis: molecular mechanisms and therapeutic prospects. Hanwen Chen, et al. Front Immunol. 2025;16(NA). PMC12405227, F1
Possible Homo sapiens genes, matched automatically to the figure's text: HMGB1, MYD88, TLR2, TLR4, NLRP3, TNF

Caption: In acute pancreatitis, the abnormal activation of pancreatic enzymes leads to calcium overload within pancreatic cells, resulting in an increase in intracellular ROS. This also causes damage to acinar cells. Then, damage to pancreatic cells leads to the release of damage-associated molecular patterns (DAMPs, such as HMGB1, ATP, and mitochondrial DNA) into the extracellular space. These DAMPs are recognized by pattern recognition receptors (TLRs2/4) of macrophages and dendritic cells, activating NK-κB pathway and then NLRP3 inflammasome, to release IL-1β and other cytokines or chemokines. This further results in more immune cells recruiting to the site of injury, amplifying the inflammatory response and causing tissue damage. ROS can also be generated through the respiratory burst of neutrophils. ROS can promote the polarization of macrophages towards the M1 phenotype and the differentiation of T cells towards the Th1/Th17 direction. DAMPs, Damage-Associated Molecular Patterns; HMGB1, High Mobility Group Box 1; IL, Interleukin; MyD-88, Myeloid Differentiation Primary Response 88; NLRP3, NLR Family Pyrin Domain Containing 3; RAGE, Receptor for Advanced Glycation Endproducts; ROS, Reactive Oxygen Species; Th, T Helper Cell; TLR, Toll-Like Receptor
